Organism: Homo sapiens

Regulation collected from pathway and interaction resources:
1. TGM2 (Protein-glutamine gamma-glutamyltransferase 2) activates [this gene product] [HPRD, Lit-BM-17, NetPath, SPIKE, Wang; PMID 10518533, 9512491, 16709602]
2. Signalling regulators without a cited paper, each activates [this gene product]: ARF1 [Cui2007, Wang]; DLC1 [Wang]
3. FOXP3 (Forkhead box protein P3) regulates transcription of [this gene product] [HTRIdb; PMID 20554955]
4. Binding partners, no direction known: INPP5J [Cui2007, Wang]; KPNB1 [HPRD, IntAct, SPIKE; PMID 16115628]; RALA [HPRD, Lit-BM-17; PMID 15817490]

Intercellular roles and location: intracellular, receptor
NetPath pathways: Follicle-stimulating hormone (FSH)

Target: PLCD1
Identifier: P51178
Protein name: 1-phosphatidylinositol 4,5-bisphosphate phosphodiesterase delta-1